Organism: Streptococcus pneumoniae serotype 2 (strain D39 / NCTC 7466)

Sub-pathway: NAD(+) from deamido-NAD(+) (ammonia route)
Step 1 of 1: NH(3)-dependent NAD(+) synthetase, gene nadE (SPD_1250), UniProt Q04JT1, EC 6.3.1.5
  deamido-NAD(+) + NH4(+) + ATP = AMP + diphosphate + NAD(+) + H(+) [RHEA:21188]
  Function: Catalyzes the ATP-dependent amidation of deamido-NAD to form NAD. Uses ammonia as a nitrogen source.
  Evidence for the pathway: by sequence model

Pathway: NAD(+) biosynthesis (cofactor biosynthesis) in Streptococcus pneumoniae serotype 2 (strain D39 / NCTC 7466).
